Curated chemical-gene interactions, Comparative Toxicogenomics Database
Organism: Mus musculus

Effects on cell and tissue processes:
- the compound inhibits the reaction [FAS protein mutant form affects B cell homeostasis], in Spleen (PMID 36999444)
- the compound inhibits the reaction [FAS protein mutant form affects B cell homeostasis], in Bone Marrow (PMID 36999444)
- the compound inhibits the reaction [FAS protein mutant form results in increased collagen fibril organization], in Kidney (PMID 36999444)
- [FAS protein mutant form co-treated with the compound] affects creatinine metabolic process, in Serum (PMID 36999444)
- [[FAS protein mutant form co-treated with the compound] affects creatinine metabolic process] which results in decreased abundance of Creatinine, in Serum (PMID 36999444)
- the compound inhibits the reaction [FAS protein mutant form results in increased IgG immunoglobulin complex], in Kidney Glomerulus (PMID 36999444)
- the compound inhibits the reaction [FAS protein mutant form results in increased immune complex formation], in Kidney Glomerulus (PMID 36999444)
- the compound inhibits the reaction [FAS protein mutant form results in increased leukocyte migration involved in inflammatory response], in Kidney (PMID 36999444)

Compound: ophiopogonin D (MeSH C046996)
